4,4'-diapolycopene-4-oate (cpd32742) in ModelSEED biochemistry

formula C30H37O2, charge -1, mass 429.621; SMILES CC(C)=C/C=C/C(C)=C/C=C/C(C)=C/C=C/C=C(C)/C=C/C=C(C)/C=C/C=C(\C)C(=O)[O-]; InChIKey FUIUCBAOBOEADA-ZPZIOZIESA-M

Synonyms: (2E,4E,6E,8E,10E,12E,14E,16E,18E,20E)-2,6,10,15,19,23-hexamethyltetracosa-2,4,6,8,10,12,14,16,18,20,22-undecaenoate; all-trans-4,4'-diapolycopen-4-oate

MetaCyc CPD-20456; ChEBI 138600

Formed in:
- H2O + Acceptor + 4,4'-diapolycopene-4-al <=> H+ + Donor-H2 + 4,4'-diapolycopene-4-oate (rxn42139, EC 1.2.99.10)
- H2O + Sulfur-Acceptors + 4,4'-diapolycopene-4-al <=> 3 H+ + Donor-H2 + 4,4'-diapolycopene-4-oate (rxn51969)